Regulon: BLA_0357 regulon
Species: Bifidobacterium bifidum NCIMB 41171
Database: RegPrecise 3
Biological process: Galactooligosaccharide utilization
Regulator family: ROK
Regulator locus tag: BbifN4_010100007732
Regulog: BLA_0357 - Bifidobacteriaceae
Regulator type: Transcription factor
Size: 2 genes in 1 operons
Method: comparative genomics reconstruction; positions are relative to the first gene's start codon

Regulated operons:
- BLA_0357-glgX. Sites: TTATATAAAGTATGTTTATAAAA at -117 (score 5); TTTTATAAAATTATTTATTAAAA at -75 (score 6). Genes: BLA_0357 (BbifN4_010100007732): Transcriptional regulator, ROK family; glgX (BbifN4_010100007727): Glycogen debranching enzyme (EC 3.2.1.-).
